Reaction: 1-5,8,11,14,17-eicosapentaenoyl-2-tetradecanoyl-sn-glycerol-3-phosphate (MNXM1093572) + ethanolamine (MNXM218) = Phosphatidylethanolamine(20:5(5Z,8Z,11Z,14Z,17Z)/14:0) (MNXM1093899) + H2O (WATER)
Not balanced or not checked.
Compounds:
- 1-5,8,11,14,17-eicosapentaenoyl-2-tetradecanoyl-sn-glycerol-3-phosphate (MNXM1093572; biggM:pa205n3140)
- ethanolamine (MNXM218; chebi:57603), C2H8NO, charge 1, SMILES [NH3+]CCO
- Phosphatidylethanolamine(20:5(5Z,8Z,11Z,14Z,17Z)/14:0) (MNXM1093899; biggM:pe205n3140)
- H2O (WATER; mnx:WATER), H2O, charge 0, SMILES [H]O[H]

The same reaction in each source database:
- BiGG: Ethanolamine + H+ + 1-5,8,11,14,17-eicosapentaenoyl-2-tetradecanoyl-sn-glycerol-3-phosphate = H2O H2O + Phosphatidylethanolamine(20:5(5Z,8Z,11Z,14Z,17Z)/14:0)

Names: Phospholipase D (20:5(5Z,8Z,11Z,14Z,17Z)/14:0) (phosphatidylethanolamine)

Source identifiers: BiGG PLDPE_EPA_MYRS_c
MetaNetX MNXR162198
